# TUBB3 (tubulin beta 3 class III)

Organism: Homo sapiens
Source: PhosphoSitePlus regulatory sites

Modified sites with a known effect (2):
- Y340 phosphorylation: IQSKNSSyFVEWIPN | domain Tubulin_C | function: protein stabilization; intracellular localization | process: cytoskeletal reorganization | PMID 35631517
- S444 phosphorylation: YEDDEEEsEAQGPK_ | process: cytoskeletal reorganization | note: microtubule stabilization, affects cytokinesis through TUBB3 S444 phosphorylation, | PMID 26586574

Protein type: Cytoskeletal; Motility/polarity/chemotaxis
UniProt: Q13509
